MNXR122316: linoleoyl-lipid Delta(9) conjugase

Reaction: a (8E,10E,12Z)-octadecatrienoyl-containing glycerolipid + Acceptor + 2 H2O = a reduced two electron carrier + O2 + Linoleoyl-[glycerolipid]
Not balanced or not checked.
Compounds:
- a (8E,10E,12Z)-octadecatrienoyl-containing glycerolipid (MNXM146706; chebi:88257), C18H29O*, charge 0, SMILES [*]C(=O)CCCCCC/C=C/C=C/C=C\CCCCC
- Acceptor (MNXM8975; keggC:C00028)
- H2O (WATER; mnx:WATER), H2O, charge 0, SMILES [H]O[H]
- a reduced two electron carrier (MNXM36; metacycM:Donor-H2), H4*, charge 0, SMILES [H][*]([H])([H])[H]
- O2 (MNXM735438; chebi:15379), O2, charge 0, SMILES O=O
- Linoleoyl-[glycerolipid] (MNXM8846; keggC:C21529), C18H31O*, charge 0, SMILES [*]C(=O)CCCCCCC/C=C\C/C=C\CCCCC
EC numbers: 1.14.19.14 (linoleoyl-lipid Delta(9) conjugase)

The same reaction in each source database:
- MetaCyc RXN-8411: a [glycerolipid]-linoleate + dioxygen + a reduced two electron carrier => a [glycerolipid]-calendate + 2 H2O + an oxidized electron carrier
- ModelSEED rxn43065: O2 + Donor-H2 + Linoleoyl-groups = 2 H2O + Acceptor + Calendoyl-Lipid
